MNXR170247: reaction in the MetaNetX namespace

Reaction: L-asparaginyl-[protein] + 2-oxoglutarate + O2 = (3S)-3-hydroxy-L-asparaginyl-[protein] + CO2 + succinate
Not balanced or not checked.
Compounds:
- L-asparaginyl-[protein] (MNXM1090565; rheaG:12804)
- 2-oxoglutarate (MNXM1368744; chebi:16810), C5H4O5, charge -2, SMILES O=C([O-])CCC(=O)C(=O)[O-]
- O2 (MNXM735438; chebi:15379), O2, charge 0, SMILES O=O
- (3S)-3-hydroxy-L-asparaginyl-[protein] (MNXM1090761; rheaG:13841)
- CO2 (MNXM13; chebi:16526), CO2, charge 0, SMILES O=C=O
- succinate (MNXM25; chebi:30031), C4H4O4, charge -2, SMILES O=C([O-])CCC(=O)[O-]

The same reaction in each source database:
- Rhea 54260: L-asparaginyl-[protein] + 2-oxoglutarate + O2 = (3S)-3-hydroxy-L-asparaginyl-[protein] + succinate + CO2
